ALOX5: innate immunity interactions
Curated in InnateDB. Organism: Homo sapiens.

- ALOX5 interacts with CEP57L1 (physical association). two hybrid, PMID 25416956
- ALOX5 interacts with CEP63 (physical association). two hybrid, PMID 25416956
- ALOX5 interacts with HHIPL2 (physical association). two hybrid, PMID 25416956
- ALOX5 interacts with MAD1L1 (physical association). two hybrid, PMID 25416956
- ALOX5 interacts with MEOX1 (physical association). two hybrid, PMID 25416956
- ALOX5 interacts with REL (physical association). two hybrid, PMID 25416956
- ALOX5 interacts with SYCE1 (physical association). two hybrid, PMID 25416956
- ALOX5 physically interacts with COTL1 (physical interaction). two hybrid, PMID 10051563; pull down, PMID 16924104; two hybrid, PMID 11297527; pull down, PMID 11297527
- ALOX5 physically interacts with LTC4S (physical interaction). pull down, PMID 19233132; fluorescent resonance energy transfer, PMID 19233132
- ALOX5AP physically interacts with ALOX5 (physical interaction; ALOX5AP dna). pull down, PMID 19233132
- APEX1 physically interacts with ALOX5 (physical interaction; ALOX5 dna). electrophoretic mobility shift assay, epithelial cell, prostate cancer cell line, PMID 17018618
- HSD17B4 physically interacts with ALOX5 (physical interaction; ALOX5 dna). electrophoretic mobility shift assay, epithelial cell, prostate cancer cell line, PMID 17018618
- IKZF3 physically interacts with ALOX5 (physical interaction; ALOX5 dna). electrophoretic mobility shift assay, epithelial cell, prostate cancer cell line, PMID 17018618
- NLRP10 physically interacts with ALOX5 (physical interaction; ALOX5 dna). electrophoretic mobility shift assay, epithelial cell, prostate cancer cell line, PMID 17018618
- ZNF433 physically interacts with ALOX5 (physical interaction; ALOX5 dna). electrophoretic mobility shift assay, epithelial cell, prostate cancer cell line, PMID 17018618